Paraquat (part 5 of 11)
Mus musculus, Comparative Toxicogenomics Database, MeSH D010269

- [Paraquat co-treated with Maneb] affects the expression of ITGB8 mRNA (PMID 22563483)
- [Maneb co-treated with Paraquat] results in decreased expression of ITPR1 mRNA (PMID 23963992)
- Melatonin inhibits the reaction [[Maneb co-treated with Paraquat] results in decreased expression of ITPR1 mRNA] (PMID 23963992)
- [Maneb co-treated with Paraquat] results in increased expression of IVNS1ABP mRNA (PMID 36117858)
- [Paraquat co-treated with Maneb] results in decreased expression of JPT1 mRNA (PMID 18386188)
- [Paraquat co-treated with Maneb] affects the expression of KCNA2 mRNA (PMID 22563483)
- [Maneb co-treated with Paraquat] results in decreased expression of KCNA5 mRNA (PMID 36117858)
- [Maneb co-treated with Paraquat] results in decreased expression of KCNC1 mRNA (PMID 36117858)
- [Maneb co-treated with Paraquat] results in decreased expression of KCNC3 mRNA (PMID 36117858)
- [Maneb co-treated with Paraquat] results in decreased expression of KCND1 mRNA (PMID 36117858)
- [Maneb co-treated with Paraquat] results in decreased expression of KCND3 mRNA (PMID 36117858)
- [Maneb co-treated with Paraquat] results in increased expression of KCNH3 mRNA (PMID 36117858)
- [Maneb co-treated with Paraquat] results in decreased expression of KCNJ12 mRNA (PMID 36117858)
- [Maneb co-treated with Paraquat] results in increased expression of KCNJ3 mRNA (PMID 36117858)
- [Maneb co-treated with Paraquat] results in decreased expression of KCNK12 mRNA (PMID 36117858)
- [Paraquat co-treated with Maneb] affects the expression of KCNMA1 mRNA (PMID 22563483)
- [Maneb co-treated with Paraquat] results in decreased expression of KCNMB4 mRNA (PMID 36117858)
- [Maneb co-treated with Paraquat] results in decreased expression of KCTD10 mRNA (PMID 36117858)
- [Maneb co-treated with Paraquat] results in decreased expression of KHDRBS2 mRNA (PMID 36117858)
- [Maneb co-treated with Paraquat] results in increased expression of KHDRBS3 mRNA (PMID 36117858)
- [Paraquat co-treated with Maneb] affects the expression of KIF1B mRNA (PMID 22563483)
- [Maneb co-treated with Paraquat] results in decreased expression of KIF3B mRNA (PMID 36117858)
- KL protein results in decreased susceptibility to Paraquat (PMID 16186101)
- [Paraquat co-treated with Maneb] affects the expression of KLF2 mRNA (PMID 22563483)
- [Paraquat co-treated with Maneb] affects the expression of KLHL15 mRNA (PMID 22563483)
- [Maneb co-treated with Paraquat] results in increased expression of KLHL2 mRNA (PMID 36117858)
- [Maneb co-treated with Paraquat] results in decreased expression of KLHL32 mRNA (PMID 36117858)
- [Maneb co-treated with Paraquat] results in decreased expression of KLHL42 mRNA (PMID 36117858)
- [Maneb co-treated with Paraquat] results in decreased expression of KRI1 mRNA (PMID 36117858)
- [Maneb co-treated with Paraquat] results in decreased expression of LAMA5 mRNA (PMID 36117858)
- [Paraquat co-treated with Maneb] affects the expression of LAMC2 mRNA (PMID 22563483)
- NFE2L2 protein affects the reaction [Paraquat results in increased expression of LAMP2 protein alternative form] (PMID 29950142)
- rhyncophylline inhibits the reaction [Paraquat results in increased secretion of LCN2 protein] (PMID 33838153)
- [Maneb co-treated with Paraquat] results in decreased expression of LCORL mRNA (PMID 36117858)
- [Paraquat co-treated with Maneb] affects the expression of LIFR mRNA (PMID 22563483)
- [Paraquat co-treated with Maneb] results in decreased expression of LIMK2 mRNA (PMID 18386188)
- [Maneb co-treated with Paraquat] results in decreased expression of LIN7A mRNA (PMID 36117858)
- [Maneb co-treated with Paraquat] results in increased expression of LMLN mRNA (PMID 36117858)
- [Maneb co-treated with Paraquat] results in decreased expression of LMO3 mRNA (PMID 36117858)
- [Paraquat co-treated with Maneb] affects the expression of LORICRIN mRNA (PMID 22563483)
- [Maneb co-treated with Paraquat] results in decreased expression of LPL mRNA (PMID 36117858)
- [Maneb co-treated with Paraquat] results in decreased expression of LRFN1 mRNA (PMID 36117858)
- [Maneb co-treated with Paraquat] results in increased expression of LRFN5 mRNA (PMID 36117858)
- [Paraquat co-treated with Maneb] affects the expression of LRP4 mRNA (PMID 22563483)
- [Paraquat co-treated with Maneb] results in decreased expression of LRRC17 mRNA (PMID 18386188)
- [Maneb co-treated with Paraquat] results in decreased expression of LRRC24 mRNA (PMID 36117858)
- [Paraquat co-treated with Maneb] results in decreased expression of LRRC41 mRNA (PMID 18386188)
- [Maneb co-treated with Paraquat] results in decreased expression of LRRC4C mRNA (PMID 36117858)
- [Maneb co-treated with Paraquat] results in increased expression of LRRC7 mRNA (PMID 36117858)
- LRRK2 protein affects the susceptibility to [Lipopolysaccharides co-treated with Paraquat] (PMID 32247534)
- LRRK2 protein affects the susceptibility to Paraquat (PMID 32247534)
- [LRRK2 protein mutant form co-treated with Maneb co-treated with Paraquat] results in decreased expression of NDP mRNA (PMID 23017109)
- [LRRK2 protein mutant form co-treated with Maneb co-treated with Paraquat] results in decreased expression of NRG1 mRNA (PMID 23017109)
- [LRRK2 protein mutant form co-treated with Maneb co-treated with Paraquat] results in decreased expression of NTN1 mRNA (PMID 23017109)
- [LRRK2 protein mutant form co-treated with Maneb co-treated with Paraquat] results in decreased expression of PAX6 mRNA (PMID 23017109)
- [LRRK2 protein mutant form co-treated with Maneb co-treated with Paraquat] results in decreased expression of POU3F3 mRNA (PMID 23017109)
- [LRRK2 protein mutant form co-treated with Maneb co-treated with Paraquat] results in decreased expression of VEGFA mRNA (PMID 23017109)
- LRRK2 protein mutant form promotes the reaction [Paraquat results in increased secretion of Corticosterone] (PMID 31174552)
- LRRK2 protein results in increased susceptibility to Paraquat (PMID 31174552)
- [LRRK2 protein results in increased susceptibility to Paraquat] which results in increased expression of WASF2 protein (PMID 31174552)
- [Maneb co-treated with Paraquat] results in increased expression of LRRN2 mRNA (PMID 36117858)
- [Maneb co-treated with Paraquat] results in decreased expression of LRRN3 mRNA (PMID 36117858)
- [Maneb co-treated with Paraquat] results in increased expression of LRRTM3 mRNA (PMID 36117858)
- [Maneb co-treated with Paraquat] results in decreased expression of LSM11 mRNA (PMID 36117858)
- [Maneb co-treated with Paraquat] results in decreased expression of LTBP1 mRNA (PMID 36117858)
- [Maneb co-treated with Paraquat] results in decreased expression of LY6A mRNA (PMID 36117858)
- [Paraquat co-treated with Maneb] results in decreased expression of LYNX1 mRNA (PMID 18386188)
- [Maneb co-treated with Paraquat] results in decreased expression of LYPD1 mRNA (PMID 36117858)
- [Maneb co-treated with Paraquat] results in increased expression of LZTS1 mRNA (PMID 36117858)
- [Paraquat co-treated with Maneb] results in decreased expression of MACF1 mRNA (PMID 18386188)
- [Maneb co-treated with Paraquat] results in increased expression of MADD mRNA (PMID 36117858)
- [Paraquat co-treated with Chlorpyrifos] results in decreased expression of MAP1LC3A protein (PMID 26884967)
- Acetylcysteine inhibits the reaction [Paraquat results in increased expression of MAP1LC3B protein] (PMID 31368586)
- bafilomycin A promotes the reaction [Paraquat results in increased expression of MAP1LC3B protein] (PMID 27246695)
- Melatonin promotes the reaction [Paraquat results in increased expression of and results in increased lipidation of MAP1LC3B protein] (PMID 37028639)
- Paraquat results in increased expression of and results in increased lipidation of MAP1LC3B protein (PMID 37028639)
- [ST2825 co-treated with Paraquat] results in increased lipidation of MAP1LC3B protein (PMID 34811946)
- TLR4 protein affects the reaction [bafilomycin A promotes the reaction [Paraquat results in increased expression of MAP1LC3B protein]] (PMID 27246695)
- TLR4 protein affects the reaction [Paraquat results in increased expression of MAP1LC3B protein] (PMID 27246695)
- [Maneb co-treated with Paraquat] results in decreased expression of MAP2 mRNA (PMID 23963992)
- Melatonin inhibits the reaction [[Maneb co-treated with Paraquat] results in decreased expression of MAP2 mRNA] (PMID 23963992)
- Silymarin inhibits the reaction [[Maneb co-treated with Paraquat] results in decreased expression of MAP2 mRNA] (PMID 23963992)
- [Maneb co-treated with Paraquat] results in decreased expression of MAP2K1 mRNA (PMID 23963992)
- Melatonin inhibits the reaction [[Maneb co-treated with Paraquat] results in decreased expression of MAP2K1 mRNA] (PMID 23963992)
- Silymarin inhibits the reaction [[Maneb co-treated with Paraquat] results in decreased expression of MAP2K1 mRNA] (PMID 23963992)
- [Maneb co-treated with Paraquat] results in decreased expression of MAP2K4 mRNA (PMID 36117858)
- [Maneb co-treated with Paraquat] results in increased expression of MAP2K6 mRNA (PMID 23963992)
- Melatonin inhibits the reaction [[Maneb co-treated with Paraquat] results in increased expression of MAP2K6 mRNA] (PMID 23963992)
- Silymarin inhibits the reaction [[Maneb co-treated with Paraquat] results in increased expression of MAP2K6 mRNA] (PMID 23963992)
- [Maneb co-treated with Paraquat] results in increased expression of MAP3K7 mRNA (PMID 36117858)
- [Maneb co-treated with Paraquat] results in decreased expression of MAP9 mRNA (PMID 36117858)
- acetovanillone inhibits the reaction [[Paraquat co-treated with Maneb] results in increased phosphorylation of MAPK1 protein] (PMID 30797899)
- [Paraquat co-treated with Maneb] results in increased phosphorylation of MAPK1 protein (PMID 30797899)
- Paraquat results in increased expression of and results in increased phosphorylation of MAPK1 protein (PMID 23898955)
- U 0126 inhibits the reaction [Paraquat results in increased phosphorylation of MAPK1 protein] (PMID 38763349)
- MAPK10 results in increased susceptibility to Paraquat (PMID 20418776)
- Paraquat promotes the reaction [endotoxin, Escherichia coli results in increased phosphorylation of MAPK14 protein] (PMID 16919916)
- [Paraquat co-treated with Maneb] affects the expression of MAPK15 mRNA (PMID 22563483)
- acetovanillone inhibits the reaction [[Paraquat co-treated with Maneb] results in increased phosphorylation of MAPK3 protein] (PMID 30797899)
- [Paraquat co-treated with Maneb] results in increased phosphorylation of MAPK3 protein (PMID 30797899)
- Paraquat results in increased expression of and results in increased phosphorylation of MAPK3 protein (PMID 23898955)
- U 0126 inhibits the reaction [Paraquat results in increased phosphorylation of MAPK3 protein] (PMID 38763349)
- [Maneb co-treated with Paraquat] results in increased expression of MAPK8 mRNA (PMID 36117858)
- [Maneb co-treated with Paraquat] results in decreased expression of MAPT mRNA (PMID 23963992)
- Melatonin inhibits the reaction [[Maneb co-treated with Paraquat] results in decreased expression of MAPT mRNA] (PMID 23963992)
- Paraquat results in increased phosphorylation of and results in increased expression of MAPT protein (PMID 22292029)
- Silymarin inhibits the reaction [[Maneb co-treated with Paraquat] results in decreased expression of MAPT mRNA] (PMID 23963992)
- [Paraquat co-treated with Maneb] affects the expression of MARCHF9 mRNA (PMID 22563483)
- [Maneb co-treated with Paraquat] results in decreased expression of MASP1 mRNA (PMID 36117858)
- [Maneb co-treated with Paraquat] results in increased expression of MATN2 mRNA (PMID 36117858)
- [Maneb co-treated with Paraquat] results in decreased expression of MB21D2 mRNA (PMID 36117858)
- [Paraquat co-treated with Maneb] results in decreased expression of MBD3 mRNA (PMID 18386188)
- [Paraquat co-treated with Maneb] results in increased expression of MBD3 mRNA (PMID 18386188)
- [Maneb co-treated with Paraquat] results in decreased expression of MBLAC2 mRNA (PMID 36117858)
- [Paraquat co-treated with Maneb] results in increased expression of MBNL1 mRNA (PMID 18386188)
- [Paraquat co-treated with Maneb] affects the expression of MBOAT2 mRNA (PMID 22563483)
- [Maneb co-treated with Paraquat] results in increased expression of MCF2L mRNA (PMID 36117858)
- [Maneb co-treated with Paraquat] results in decreased expression of MCM6 mRNA (PMID 36117858)
- [Maneb co-treated with Paraquat] results in decreased expression of MCTP1 mRNA (PMID 36117858)
- [Maneb co-treated with Paraquat] results in decreased expression of MDGA1 mRNA (PMID 36117858)
- [Paraquat co-treated with Maneb] results in decreased expression of MDM4 mRNA (PMID 18386188)
- [Maneb co-treated with Paraquat] results in increased expression of ME3 mRNA (PMID 36117858)
- [Maneb co-treated with Paraquat] results in increased expression of MEGF9 mRNA (PMID 36117858)
- [Maneb co-treated with Paraquat] results in increased expression of MEIS3 mRNA (PMID 36117858)
- Acetylcysteine inhibits the reaction [Paraquat results in increased expression of METTL14 mRNA] (PMID 34425375)
- Acetylcysteine inhibits the reaction [Paraquat results in increased expression of METTL3 mRNA] (PMID 34425375)
- [Paraquat co-treated with Maneb] results in decreased expression of MFGE8 mRNA (PMID 18386188)
- [Maneb co-treated with Paraquat] results in decreased expression of MFSD4A mRNA (PMID 36117858)
- [Maneb co-treated with Paraquat] results in decreased expression of MGAT4C mRNA (PMID 36117858)
- [Maneb co-treated with Paraquat] results in decreased expression of MGST3 mRNA (PMID 36117858)
- [Maneb co-treated with Paraquat] results in decreased expression of MICAL3 mRNA (PMID 36117858)
- Oleanolic Acid inhibits the reaction [Paraquat results in increased expression of MIF mRNA] (PMID 21801858)
- [Maneb co-treated with Paraquat] results in increased expression of MIR124A-1HG mRNA (PMID 36117858)
- MIR140 mRNA inhibits the reaction [Paraquat results in increased expression of TGFB1 protein] (PMID 32462952)
- MIR140 mRNA inhibits the reaction [Paraquat results in increased expression of WNT1 protein] (PMID 32462952)
- Xuebijing inhibits the reaction [Paraquat results in decreased expression of MIR140 mRNA] (PMID 32462952)
- MIR193A mRNA inhibits the reaction [Paraquat results in increased expression of TGFB1 mRNA] (PMID 30744607)
- MIR193A mRNA inhibits the reaction [Paraquat results in increased phosphorylation of MTOR protein] (PMID 30744607)
- tetramethylpyrazine inhibits the reaction [Paraquat results in decreased expression of MIR193A mRNA] (PMID 30744607)
- NFE2L2 protein affects the reaction [Paraquat results in increased expression of MIR195 mRNA] (PMID 29071302)
- plant extract, Puerariae Radix inhibits the reaction [Paraquat results in increased expression of MIR21 mRNA] (PMID 26758514)
- MIR380 results in increased susceptibility to Paraquat (PMID 31368498)
- NFE2L2 protein affects the reaction [Paraquat affects the expression of MIR380 mRNA] (PMID 29071302)
- Paraquat inhibits the reaction [2-tert-butylhydroquinone results in increased expression of MIR380] (PMID 31368498)
- Paraquat inhibits the reaction [NFE2L2 protein binds to MIR380 promoter] (PMID 31368498)
- NFE2L2 protein affects the reaction [Paraquat results in increased expression of MIR669B mRNA] (PMID 29071302)
- [Maneb co-treated with Paraquat] results in increased expression of MKI67 mRNA (PMID 36117858)
- ST2825 inhibits the reaction [Paraquat results in decreased expression of MKI67 protein] (PMID 34811946)
- MKLN1 mRNA alternative form affects the reaction [Paraquat results in increased expression of VIM protein] (PMID 38460002)
- Dapsone inhibits the reaction [Paraquat results in increased expression of MMP9 protein] (PMID 21765237)
- naringin inhibits the reaction [Paraquat results in increased expression of MMP9 mRNA] (PMID 23603004)
- naringin inhibits the reaction [Paraquat results in increased expression of MMP9 protein] (PMID 23603004)
- plant extract, Puerariae Radix inhibits the reaction [Paraquat results in increased expression of MMP9 protein] (PMID 26758514)
- tetramethylpyrazine inhibits the reaction [Paraquat results in increased expression of MMP9 protein] (PMID 30744607)
- Xuebijing inhibits the reaction [Paraquat results in increased expression of MMP9 protein] (PMID 32462952)
- Curcumin inhibits the reaction [Paraquat results in increased expression of MPO protein] (PMID 25461551)
- resolvin D1 analog inhibits the reaction [Paraquat results in increased activity of MPO protein] (PMID 30562684, 30571954)
- [Resveratrol co-treated with Tetracyclines] inhibits the reaction [Paraquat results in increased activity of MPO protein] (PMID 28090784)
- ST2825 inhibits the reaction [Paraquat results in increased activity of MPO protein] (PMID 34811946)
- T0901317 inhibits the reaction [Paraquat results in increased activity of MPO protein] (PMID 28480221)
- Tetracyclines inhibits the reaction [Paraquat results in increased activity of MPO protein] (PMID 28090784)
- [Maneb co-treated with Paraquat] results in increased expression of MPPED1 mRNA (PMID 36117858)
- Lithium Chloride inhibits the reaction [Paraquat results in decreased expression of MPZ mRNA] (PMID 27788593)
- Lithium Chloride inhibits the reaction [Paraquat results in decreased expression of MPZ protein] (PMID 27788593)
- [Paraquat co-treated with Acetylcysteine] results in decreased expression of MRC1 mRNA (PMID 34863858)
- [Paraquat co-treated with Acetylcysteine] results in decreased expression of MRC1 protein (PMID 34863858)
- [Paraquat co-treated with Maneb] results in increased expression of MRC1 mRNA (PMID 29568078)
- [Paraquat co-treated with Maneb] results in decreased expression of MRPL15 mRNA (PMID 18386188)
- [Paraquat co-treated with Maneb] affects the expression of MRTFB mRNA (PMID 22563483)
- [Maneb co-treated with Paraquat] results in decreased expression of MRVI1 mRNA (PMID 36117858)
- Buthionine Sulfoximine promotes the reaction [Paraquat results in increased expression of MT1 mRNA] (PMID 8966720)
- Dactinomycin inhibits the reaction [Buthionine Sulfoximine promotes the reaction [Paraquat results in increased expression of MT1 mRNA]] (PMID 8966720)
- Dactinomycin inhibits the reaction [Paraquat results in increased expression of MT1 mRNA] (PMID 8966720)
- MT1 protein affects the susceptibility to Paraquat (PMID 7890668)
- [Paraquat co-treated with Maneb] results in decreased expression of MT1 mRNA (PMID 18386188)
- MT2 protein affects the susceptibility to Paraquat (PMID 7890668)
- [Maneb co-treated with Paraquat] results in decreased expression of MTCL1 mRNA (PMID 36117858)
- MTHFR gene polymorphism affects the susceptibility to Paraquat (PMID 30726997)
- [MTHFR gene polymorphism affects the susceptibility to Paraquat] which results in increased expression of NOX1 protein (PMID 30726997)
- [MTHFR gene polymorphism affects the susceptibility to Paraquat] which results in increased expression of SOD2 protein (PMID 30726997)
- [Paraquat co-treated with Maneb] results in decreased expression of MTHFR mRNA (PMID 18386188)
- Acetylcysteine inhibits the reaction [Paraquat results in decreased phosphorylation of MTOR protein] (PMID 31368586)
- Lithium Chloride inhibits the reaction [Paraquat results in decreased phosphorylation of MTOR protein] (PMID 30171970)
- [Maneb co-treated with Paraquat] results in decreased expression of MTOR mRNA (PMID 36117858)
- Maneb promotes the reaction [Paraquat results in increased expression of MTOR protein] (PMID 22292029)
- [Paraquat co-treated with Chlorpyrifos] results in increased expression of MTOR protein (PMID 26884967)
- [Paraquat co-treated with Maneb] results in increased expression of MTOR protein (PMID 26884967)
- Paraquat promotes the reaction [Maneb results in increased expression of MTOR protein] (PMID 22292029)
- tetramethylpyrazine inhibits the reaction [Paraquat results in increased expression of MTOR mRNA] (PMID 30744607)
- tetramethylpyrazine inhibits the reaction [Paraquat results in increased phosphorylation of MTOR protein] (PMID 30744607)
- TLR4 protein affects the reaction [Paraquat results in decreased phosphorylation of MTOR protein] (PMID 27246695)
- [Paraquat co-treated with Maneb] affects the expression of MUC6 mRNA (PMID 22563483)
- [Maneb co-treated with Paraquat] results in decreased expression of MYADML2 mRNA (PMID 36117858)
- [Maneb co-treated with Paraquat] results in decreased expression of MYCN mRNA (PMID 36117858)
- epigallocatechin gallate inhibits the reaction [Paraquat results in increased expression of MYD88 protein] (PMID 27890776)
- ethyl 6-(N-(2-chloro-4-fluorophenyl)sulfamoyl)cyclohex-1-ene-1-carboxylate inhibits the reaction [Paraquat results in increased expression of MYD88 protein] (PMID 30584891)
- MYD88 protein affects the reaction [Paraquat results in increased expression of TNF mRNA] (PMID 28131803)
- MYD88 protein affects the reaction [Paraquat results in increased expression of TNF protein] (PMID 28131803)
- MYD88 protein affects the reaction [Paraquat results in increased phosphorylation of RELA protein] (PMID 28131803)
- MYD88 protein results in increased susceptibility to Paraquat (PMID 28131803)
- Paraquat inhibits the reaction [ST2825 results in decreased expression of MYD88 protein] (PMID 34811946)
- Phosphorothioate Oligonucleotides inhibits the reaction [Paraquat results in increased expression of MYD88 protein] (PMID 28363843)
- [Maneb co-treated with Paraquat] results in decreased expression of MYH7 mRNA (PMID 36117858)
- [Maneb co-treated with Paraquat] results in increased expression of MYL9 mRNA (PMID 36117858)
- [Maneb co-treated with Paraquat] results in increased expression of MYLIP mRNA (PMID 36117858)
- [Maneb co-treated with Paraquat] results in decreased expression of N6AMT1 mRNA (PMID 36117858)
- [Maneb co-treated with Paraquat] results in decreased expression of NAA25 mRNA (PMID 36117858)
- [Maneb co-treated with Paraquat] results in decreased expression of NAP1L2 mRNA (PMID 36117858)
- [Maneb co-treated with Paraquat] results in decreased expression of NAP1L3 mRNA (PMID 36117858)
- [Maneb co-treated with Paraquat] results in decreased expression of NBEA mRNA (PMID 36117858)
- Glyburide inhibits the reaction [[Maneb co-treated with Paraquat] results in increased expression of NCF1 protein] (PMID 34052309)
- Glyburide inhibits the reaction [[Paraquat co-treated with Maneb] results in increased expression of NCF1 protein] (PMID 32375810)
- [Maneb co-treated with Paraquat] affects the localization of NCF1 protein (PMID 28202386)
- [Maneb co-treated with Paraquat] results in increased expression of NCF1 protein (PMID 34052309)
- Minocycline inhibits the reaction [Paraquat affects the localization of NCF1 protein] (PMID 38189626)
- [Paraquat co-treated with Maneb] results in increased expression of NCF1 protein (PMID 29568078, 32375810)
- Taurine inhibits the reaction [[Paraquat co-treated with Maneb] affects the localization of NCF1 protein] (PMID 29568078)
- Taurine inhibits the reaction [[Paraquat co-treated with Maneb] results in increased expression of NCF1 protein] (PMID 29568078)
- rottlerin inhibits the reaction [Paraquat affects the localization of NCF2 protein] (PMID 17662968)
- [Maneb co-treated with Paraquat] results in decreased expression of NCOA7 mRNA (PMID 36117858)
- [Maneb co-treated with Paraquat] results in increased expression of NDNF mRNA (PMID 36117858)
- [Maneb co-treated with Paraquat] results in decreased expression of NDST3 mRNA (PMID 36117858)
- ST2825 inhibits the reaction [Paraquat results in increased expression of NDUFB8 protein] (PMID 34811946)
- NDUFS4 gene mutant form results in increased susceptibility to Paraquat (PMID 18812510)
- [Maneb co-treated with Paraquat] results in decreased expression of NECAB3 mRNA (PMID 36117858)
- [Maneb co-treated with Paraquat] results in decreased expression of NECAP1 mRNA (PMID 36117858)
- [Maneb co-treated with Paraquat] results in decreased expression of NEFM mRNA (PMID 36117858)
- [Maneb co-treated with Paraquat] results in decreased expression of NEMP1 mRNA (PMID 36117858)
- [Maneb co-treated with Paraquat] results in increased expression of NET1 mRNA (PMID 36117858)
- [Maneb co-treated with Paraquat] results in decreased expression of NEURL1A mRNA (PMID 36117858)
- [Maneb co-treated with Paraquat] results in decreased expression of NEUROD1 mRNA (PMID 23017109)
- [Maneb co-treated with Paraquat] results in decreased expression of NEUROD2 mRNA (PMID 36117858)
- [Paraquat co-treated with Maneb] affects the expression of NFAT5 mRNA (PMID 22563483)
- 2-tert-butylhydroquinone inhibits the reaction [Paraquat results in increased expression of NFE2L2 protein] (PMID 22983789)
- NFE2L2 protein affects the reaction [Paraquat affects the expression of NFE2L2 protein] (PMID 26935021)
- NFE2L2 protein affects the susceptibility to Paraquat (PMID 29950142)
- Paraquat affects the expression of and results in decreased stability of NFE2L2 protein (PMID 26935021)
- PARK7 gene mutant form affects the reaction [Paraquat affects the expression of NFE2L2 protein] (PMID 17823202)
- plant extract, Puerariae Radix inhibits the reaction [Paraquat results in decreased expression of NFE2L2 protein] (PMID 26758514)
- resolvin D1 analog inhibits the reaction [Paraquat affects the localization of NFE2L2 protein] (PMID 30571954)
- resolvin D1 inhibits the reaction [Paraquat affects the localization of NFE2L2 protein] (PMID 30562684)
- resolvin D1 inhibits the reaction [Paraquat results in decreased expression of NFE2L2 mRNA] (PMID 30571954)
- rhyncophylline inhibits the reaction [Paraquat results in decreased expression of NFE2L2 protein] (PMID 33838153)
- SIRT1 protein inhibits the reaction [Paraquat results in decreased stability of NFE2L2 protein] (PMID 26935021)
- tetramethylpyrazine inhibits the reaction [Paraquat results in decreased expression of NFE2L2 protein] (PMID 30744607)
- Thalidomide promotes the reaction [Paraquat results in increased expression of NFE2L2 mRNA] (PMID 25579023)
- Thalidomide promotes the reaction [Paraquat results in increased expression of NFE2L2 protein] (PMID 25579023)
- [Paraquat co-treated with Maneb] affects the expression of NFIB mRNA (PMID 22563483)
- [Maneb co-treated with Paraquat] results in increased expression of NFKB1 mRNA (PMID 23963992)
- Melatonin inhibits the reaction [[Maneb co-treated with Paraquat] results in increased expression of NFKB1 mRNA] (PMID 23963992)
- Paraquat affects the localization of [NFKB1 protein binds to RELA protein] (PMID 16919916)
- Paraquat promotes the reaction [endotoxin, Escherichia coli affects the localization of [NFKB1 protein binds to RELA protein]] (PMID 16919916)
- Paraquat promotes the reaction [NFKB1 protein binds to NFKB1 protein] (PMID 11728812)
- Paraquat promotes the reaction [NFKB1 protein binds to RELA protein] (PMID 11728812)
- Paraquat promotes the reaction [NFKB1 protein binds to RELB protein] (PMID 11728812)
- SB 203580 inhibits the reaction [Paraquat affects the localization of [NFKB1 protein binds to RELA protein]] (PMID 16919916)
- SB 203580 inhibits the reaction [Paraquat promotes the reaction [endotoxin, Escherichia coli affects the localization of [NFKB1 protein binds to RELA protein]]] (PMID 16919916)
- Silymarin inhibits the reaction [[Maneb co-treated with Paraquat] results in increased expression of NFKB1 mRNA] (PMID 23963992)
- acetovanillone inhibits the reaction [[Maneb co-treated with Paraquat] results in increased phosphorylation of and results in decreased expression of NFKBIA protein] (PMID 28202386)
- [Maneb co-treated with Paraquat] results in increased phosphorylation of and results in decreased expression of NFKBIA protein (PMID 28202386)
- [Paraquat co-treated with Maneb] results in increased degradation of and results in increased phosphorylation of NFKBIA protein (PMID 29568078)
- Paraquat promotes the reaction [endotoxin, Escherichia coli results in increased degradation of NFKBIA protein] (PMID 16919916)
- T0901317 inhibits the reaction [Paraquat results in decreased expression of NFKBIA protein] (PMID 28480221)
- Taurine inhibits the reaction [[Paraquat co-treated with Maneb] results in increased degradation of and results in increased phosphorylation of NFKBIA protein] (PMID 29568078)
- [Paraquat co-treated with Maneb] affects the expression of NGP mRNA (PMID 22563483)
- [Maneb co-treated with Paraquat] results in increased expression of NHP2 mRNA (PMID 36117858)
- [Maneb co-treated with Paraquat] results in decreased expression of NINL mRNA (PMID 36117858)
- [Maneb co-treated with Paraquat] results in decreased expression of NIPAL3 mRNA (PMID 36117858)
- [Paraquat co-treated with Maneb] affects the expression of NIPBL mRNA (PMID 22563483)
- [Maneb co-treated with Paraquat] results in decreased expression of NLGN1 mRNA (PMID 36117858)
- Glyburide inhibits the reaction [[Maneb co-treated with Paraquat] results in increased expression of NLRP3 protein] (PMID 34052309)
